MNXR120703: all-trans-pentaprenyl-diphosphate diphosphate-lyase (cylizing, stellata-2,6,19-triene-forming)

Reaction: diphosphate (MNXM11) + stellata-2,6,19-triene (MNXM165160) = (2E,6E,10E,14E)-geranylfarnesyl diphosphate (MNXM732668)
Mass and charge balanced.
Compounds:
- diphosphate (MNXM11; chebi:33019), HO7P2, charge -3, SMILES [H]OP(=O)([O-])OP(=O)([O-])[O-]
- stellata-2,6,19-triene (MNXM165160; chebi:138048), C25H40, charge 0, SMILES C=C(C)[C@H]1CC[C@]2(C)[C@@H]1CC[C@]1(C)C/C=C(\C)CC/C=C(\C)CC[C@H]12
- (2E,6E,10E,14E)-geranylfarnesyl diphosphate (MNXM732668; chebi:57907), C25H41O7P2, charge -3, SMILES CC(C)=CCC/C(C)=C/CC/C(C)=C/CC/C(C)=C/CC/C(C)=C/COP(=O)([O-])OP(=O)([O-])[O-]
EC numbers: 4.2.3.178 (stellata-2,6,19-triene synthase)

The same reaction in each source database:
- KEGG R11843 (all-trans-pentaprenyl-diphosphate diphosphate-lyase (cylizing, stellata-2,6,19-triene-forming)): all-trans-Pentaprenyl diphosphate <=> Stellata-2,6,19-triene + Diphosphate
- MetaCyc RXN-17161: all-trans-pentaprenyl diphosphate => stellata-2,6,19-triene + diphosphate
- Rhea 54076: (2E,6E,10E,14E)-geranylfarnesyl diphosphate = stellata-2,6,19-triene + diphosphate
- ModelSEED rxn45999: pendp = PPi + H+ + stellata-2,6,19-triene
